Curated chemical-gene interactions, Comparative Toxicogenomics Database
Organism: Mus musculus

Effects on cell and tissue processes:
- the compound results in increased regulation of translational initiation by eIF2 alpha phosphorylation, in Liver (PMID 29289645)
- [the compound results in increased regulation of translational initiation by eIF2 alpha phosphorylation] which results in increased expression of VLDLR mRNA, in Liver (PMID 29289645)
- [the compound results in increased regulation of translational initiation by eIF2 alpha phosphorylation] which results in increased expression of VLDLR protein, in Liver (PMID 29289645)

Compound: Enzyme Activators (MeSH D020536)
